Pathway figure: Noncanonical HH signaling pathway
Paper: The Role of Smoothened in Cancer. Kuo-Shyang Jeng, et al. Int J Mol Sci. 2020 Sep;21(18):6863. PMC7555769, F2
Text mining of the figure suggests these Homo sapiens genes: RHOA, RHO, SMO, MTOR

Caption: Noncanonical HH signaling pathway. SMO and GLI are activated through other signaling pathways such as PKA, GTPase, PI3K/mTOR or Rho to enable target gene expression. PKA phosphorylates the C-terminus of SMO at three sites. PI3K could activate the signaling through AKT, mTOR and turn on gene expression. PI3K could interact with RhoA and Rac, which could have effect on the cytoskeleton. PLCγ could act on Ca2+ flux. Therefore, noncanonical HH signaling pathway can regulate cytoskeleton, cell migration, angiogenesis and Ca2+ oscillation.
